Reaction: S-adenosyl-L-homocysteine + 3',4',5-trihydroxy-3,6,7-trimethoxyflavone = S-adenosyl-L-methionine + 3',4',5,6-tetrahydroxy-3,7-dimethoxyflavone
Mass and charge balanced.
Compounds:
- S-adenosyl-L-homocysteine (MNXM1102167; chebi:57856), C14H20N6O5S, charge 0, SMILES NC1=NC=NC2=C1N=CN2[C@@H]1O[C@H](CSCC[C@H]([NH3+])C(=O)[O-])[C@@H](O)[C@H]1O
- 3',4',5-trihydroxy-3,6,7-trimethoxyflavone (MNXM4312; chebi:18016), C18H16O8, charge 0, SMILES COC1=CC2=C(C(=O)C(OC)=C(C3=CC(O)=C(O)C=C3)O2)C(O)=C1OC
- S-adenosyl-L-methionine (MNXM1363767; chebi:59789), C15H23N6O5S, charge 1, SMILES C[S+](CC[C@H]([NH3+])C(=O)[O-])C[C@H]1O[C@@H](N2C=NC3=C2N=CN=C3N)[C@H](O)[C@@H]1O
- 3',4',5,6-tetrahydroxy-3,7-dimethoxyflavone (MNXM3830; chebi:77769), C17H13O8, charge -1, SMILES COC1=CC2=C(C(=O)C(OC)=C(C3=CC(O)=C(O)C=C3)O2)C([O-])=C1O

The same reaction in each source database:
- KEGG: S-Adenosyl-L-methionine + Tomentin <=> S-Adenosyl-L-homocysteine + Chrysosplenol D + H+
- MetaCyc: S-adenosyl-L-methionine + 3,7-dimethylquercetagetin => H+ + S-adenosyl-L-homocysteine + 3,6,7-trimethylquercetagetin
- Rhea: 3',4',5,6-tetrahydroxy-3,7-dimethoxyflavone + S-adenosyl-L-methionine = 3',4',5-trihydroxy-3,6,7-trimethoxyflavone + S-adenosyl-L-homocysteine
- ModelSEED: S-Adenosyl-L-methionine + 3',4',5,6-Tetrahydroxy-3,7-dimethoxyflavone = S-Adenosyl-homocysteine + H+ + 3',4',5-Trihydroxy-3,6,7-trimethoxyflavone

Names: S-adenosyl-L-methionine:3',4',5,6-tetrahydroxy-3,7-dimethoxyflavone 6-O-methyltransferase; S-Adenosyl-L-methionine:3',4',5,6-tetrahydroxy-3,7-dimethoxyflavone 6-O-methyltransferase; 6-O-methyltransferase; 6-OMT; R04505; S-Adenosyl-L-methionine:3',4',5,6-tetrahydroxy-3,7-dimethoxyflavone; S-adenosyl-L-methionine:5,6,3',4'-tetrahydroxy-3,7-dimethoxyflavone 6-O-methyltransferase; flavonol 6-O-methyltransferase; flavonol 6-methyltransferase; methylquercetagetin 6-O-methyltransferase
EC numbers: 2.1.1.84 (methylquercetagetin 6-O-methyltransferase)
Source identifiers: KEGG R04505, MetaCyc 2.1.1.84-RXN, Rhea 18717, ModelSEED rxn03105
MetaNetX MNXR108933
